C1a-C1x:*-O2x:C5a-C1x; C5a-C1x:S2a-*:C1a+O5a-C1x+O2x; O5a-O2x:*-C1x:C5a-C1x
KEGG reaction class RC01334 (atom-type changes at the reaction centre, the different atoms and the matched atoms)

Substrate-product pairs:
- Acetyl-CoA / Ethylene oxide

Reactions:
- Ethylene oxide + CoA + NAD+ <=> Acetyl-CoA + NADH + H+ (R05351)
